Ero1b (MGI:MGI:1914725)
GO-CAM causal activity model. Organism: Mus musculus.

Annotated activities:
- Ero1b acts causally upstream of or within insulin processing [PMID 20308425]
- Ero1b acts causally upstream of or within glucose homeostasis [PMID 20308425]
- Ero1b acts causally upstream of or within extracellular matrix organization [PMID 22981861]
- Ero1b acts causally upstream of or within peptidyl-proline hydroxylation to 4-hydroxy-L-proline [PMID 22981861]
- Ero1b acts causally upstream of or within protein maturation [PMID 22981861]
- Ero1b acts causally upstream of or within cell redox homeostasis [PMID 23589496]
- Ero1b has protein-disulfide reductase activity [PMID 20308425]
Other statements:
- Ero1b (located in membrane (part of islets of Langerhans)) [PMID 20308425]